A compound

## Properties
- Formula: C4H7NO4
- Exact mass: 133.0375
- Mol weight: 133.10

## Reactions
- this compound + H2O + Oxygen <=> Oxaloacetate + Ammonia + Hydrogen peroxide (R00359, EC 1.4.3.1, 1.4.3.15)
- L-Aspartate <=> this compound (R00491, EC 5.1.1.13)
- N-Acyl-D-aspartate + H2O <=> Carboxylate + this compound (R02182, EC 3.5.1.83)
- this compound + (4R)-4-Hydroxy-2-oxoglutarate <=> Oxaloacetate + L-erythro-4-Hydroxyglutamate (R05053, EC 2.6.1.21)
- ATP + this compound + [beta-GlcNAc-(1->4)-Mur2Ac(oyl-L-Ala-gamma-D-Glu-L-Lys-D-Ala-D-Ala)]n <=> [beta-GlcNAc-(1->4)-Mur2Ac(oyl-L-Ala-gamma-D-Glu-6-N-(beta-D-Asp)-L-Lys-D-Ala-D-Ala)]n + ADP + Orthophosphate (R09590, EC 6.3.1.12)

## Pathways
- Alanine, aspartate and glutamate metabolism (map00250)
- D-Amino acid metabolism (map00470)
- Metabolic pathways (map01100)

## Classification
- Compounds with biological roles > Peptides > Amino acids > Other amino acids

The compound described above: D-Aspartate
KEGG compound C00402
Also called: D-Aspartic acid

## Comment
- L-Aspartate

## Cross-references
- CAS: 1783-96-6
- PubChem: 3692
- PDB-CCD: DAS[PDBj]
- NIKKAJI: J9.205C
